Reaction: 4 PMF (MNXM01) [side 1] + hn (MNXM162292) [side 2] + 2 plastoquinone-9 (MNXM732531) [side 2] + 2 H2O (WATER) [side 2] = 4 PMF (MNXM01) [side 2] + 2 plastoquinol-9 (MNXM6387) [side 2] + O2 (MNXM735438) [side 2]
Not balanced or not checked. Transport between compartments.
Compounds:
- PMF (MNXM01; mnx:PMF), H, charge 1, SMILES [H+]
- hn (MNXM162292; keggC:C00205)
- plastoquinone-9 (MNXM732531; chebi:28377), C53H80O2, charge 0, SMILES CC(C)=CCC/C(C)=C/CC/C(C)=C/CC/C(C)=C/CC/C(C)=C/CC/C(C)=C/CC/C(C)=C/CC/C(C)=C/CC/C(C)=C/CC1=CC(=O)C(C)=C(C)C1=O
- H2O (WATER; mnx:WATER), H2O, charge 0, SMILES [H]O[H]
- plastoquinol-9 (MNXM6387; chebi:28026), C53H82O2, charge 0, SMILES CC(C)=CCC/C(C)=C/CC/C(C)=C/CC/C(C)=C/CC/C(C)=C/CC/C(C)=C/CC/C(C)=C/CC/C(C)=C/CC/C(C)=C/CC1=C(O)C(C)=C(C)C(O)=C1
- O2 (MNXM735438; chebi:15379), O2, charge 0, SMILES O=O

The same reaction in each source database:
- ModelSEED: O2 [inside] + 4 H+ [inside] + 2 Plastoquinol-9 [inside] = 2 H2O [inside] + 4 H+ [outside] + 2 Plastoquinone A [inside] + hn [inside]

Names: photosystem II
EC numbers: 1.10.3.9 (photosystem II)
Source identifiers: ModelSEED rxn46370
MetaNetX MNXR186836
